Organism: Homo sapiens

Complexes listed under this subunit:
1. [this subunit] x4 [PDB; PDB:7mgk, PDB:7mgj, PDB:4yfi, PDB:4yff, PDB:6b5j]

Subunit: TNNI3K